Enzyme: RPS6KA5 (ribosomal protein S6 kinase A5)
Organism: Homo sapiens
Source: iPTMnet

Substrates (phosphorylation sites) (30):
- H2AC18 (H2A clustered histone 18): S2 (UniProt); PMID 15010469
- CREB1 (cAMP responsive element binding protein 1): S133 (HPRD); S119 (SIGNOR); S119 (UniProt); PMID 11018520, 11909979, 9687510, 15733869
- H2AC11 (H2A clustered histone 11): S2 (SIGNOR); S2 (UniProt); PMID 15010469, 11709551
- PLA2G4A (phospholipase A2 group IVA): S727 (HPRD); S727 (SIGNOR); PMID 10978317, 16964243, 18212344, 18669648, 19664994, 20068231
- NR4A1 (nuclear receptor subfamily 4 group A member 1): S351 (HPRD); S351 (SIGNOR); PMID 11274386, 18669648, 16223362
- STAT3 (signal transducer and activator of transcription 3): S727 (HPRD); S726 (HPRD); S727 (neXtProt); S727 (SIGNOR); S727 (UniProt); PMID 10446219, 10521505, 11350938, 12576423, 12763138, 14551213, 18491316, 18669648, 18691976, 19413330, 20058876, 20068231 and 2 more
- MAPT (microtubule associated protein tau): S214 (neXtProt); S262 (neXtProt); PMID 17512525
- STAT1 (signal transducer and activator of transcription 1): S727 (HPRD); S727 (neXtProt); PMID 11839738, 11972023, 12637327, 14963018, 15322115, 18452278, 18669648, 18691976, 20058876, 20068231, 7543024, 7690989 and 1 more
- STK11 (serine/threonine kinase 11): S428 (HPRD); S428 (neXtProt); PMID 11297520
- H2AC1 (H2A clustered histone 1): S2 (UniProt); PMID 15010469
- H2AC21 (H2A clustered histone 21): S2 (UniProt); PMID 15010469
- EIF4EBP1 (eukaryotic translation initiation factor 4E binding protein 1): S65 (HPRD); T36 (HPRD); T45 (HPRD); S65 (neXtProt); T36 (neXtProt); T45 (neXtProt); PMID 11777913, 17287340, 18669648, 18767875, 19651622, 19664995, 20068231, 19413330
- RPS6KA5 (ribosomal protein S6 kinase A5): S212 (neXtProt); S376 (neXtProt); S381 (neXtProt); S750 (neXtProt); S752 (neXtProt); S758 (neXtProt); S212 (SIGNOR); S376 (SIGNOR); S381 (SIGNOR); S750 (SIGNOR); S752 (SIGNOR); S758 (SIGNOR); S212 (UniProt); S376 (UniProt); S381 (UniProt); S750 (UniProt); S752 (UniProt); S758 (UniProt); PMID 15568999
- H2AC6 (H2A clustered histone 6): S2 (UniProt); PMID 15010469
- ELK1 (ETS transcription factor ELK1): S383 (SIGNOR); PMID 11145955
- H2AC4 (H2A clustered histone 4): S2 (UniProt); PMID 11709551
- HMGN1 (high mobility group nucleosome binding domain 1): S7 (HPRD); S7 (neXtProt); S21 (UniProt); PMID 11438671, 12773393, 17924679, 20166139, 20089855, 10739259
- BAD (BCL2 associated agonist of cell death): S153 (HPRD); S75 (neXtProt); PMID 10880354, 11983683, 17663748
- ETV1 (ETS variant transcription factor 1): S191 (HPRD); S216 (HPRD); S334 (HPRD); S191 (neXtProt); S216 (neXtProt); S216 (SIGNOR); S191 (UniProt); S216 (UniProt); PMID 12569367, 12213813
- RARA (retinoic acid receptor alpha): S369 (neXtProt); PMID 19078967
- H2AC14 (H2A clustered histone 14): S2 (UniProt); PMID 15010469
- ATF1 (activating transcription factor 1): S63 (HPRD); S63 (neXtProt); S63 (SIGNOR); S63 (UniProt); PMID 20068231, 8663317, 11909979, 18690222, 12414794, 18794154
- H2AC25 (H2A clustered histone 25): S2 (HPRD); S2 (UniProt); PMID 15010469
- H2AC12 (H2A clustered histone 12): S2 (UniProt); PMID 15010469
- H3C1 (H3 clustered histone 1): S11 (SIGNOR); S29 (SIGNOR); PMID 10464286, 14625384, 15994958, 20129940
- H3-3A (H3.3 histone A): S11 (SIGNOR); S29 (SIGNOR); PMID 10464286, 14625384, 15994958, 18508628
- RELA (RELA proto-oncogene, NF-kB subunit): S276 (neXtProt); S276 (SIGNOR); S276 (UniProt); PMID 12628924, 19197368, 19706715
- H3-4 (H3.4 histone, cluster member): S11 (HPRD); S29 (HPRD); PMID 10469656, 12773393, 18691976, 20068231
- TH (tyrosine hydroxylase): S40 (HPRD); S40 (SIGNOR); PMID 12421349
- TRIM7 (tripartite motif containing 7): S107 (UniProt); PMID 25851810
